# Toll signaling pathway
Organism: Drosophila melanogaster
Source: FlyPhoneDB2

Ligand -> receptor pairs (+ joins subunits):
- NT1 -> Tl (high rank; annotation)
- spz -> Tl (high rank; annotation)
- spz5 -> Tl (high rank; annotation)
- NT1 -> Toll-7 (high rank; annotation)
- spz -> Toll-7 (high rank; annotation)
- spz5 -> Toll-7 (high rank; annotation)

Ligand-side genes: NT1 (Neurotrophin 1); spz (Protein spaetzle); spz5 (Protein spaetzle 5)
Receptor genes: Tl (Protein toll); Toll-7 (Toll-like receptor 7)